Receptor proximal signaling pathway for IL-1
Interleukin-1 (IL-1) Receptor-Associated Kinase Leads to Activation of TAK1 by Inducing TAB2 Translocation in the  IL-1 Signaling Pathway. Giichi Takaesu, et al. Mol Cell Biol. 2001 Apr;21(7):2475-2484. PMC86880, F1

Possible Homo sapiens genes, matched automatically to the figure's text: MYD88, TRAF6, TAB2
